Model of NtWLIM2 Functions and Cytoplasmic–Nuclear Shuttling
A LIM Domain Protein from Tobacco Involved in Actin-Bundling and Histone Gene Transcription. Danièle Moes, et al. Mol Plant. 2013 Mar;6(2):483-502. PMC3603003, F10

Model of NtWLIM2 Functions and Cytoplasmic–Nuclear Shuttling. In the cytoplasm, NtWLIM2 (WLIM2) directly interacts with actin filaments, promotes the formation of actin bundles, and thereby contributes to stabilize the actin cytoskeleton. In the nucleus, WLIM2 interacts with Oct(II) and dOct histone promoter elements (OCT) and activates basal histone gene transcription (pathway A). Modulation of histone transcription levels would require additional trans-activating factors (X) able to target their corresponding cis-elements (CIS) in response to specific conditions (pathway B). In addition, WLIM2 might be further activated by interacting with co-factors (dashed double arrow) and/or by posttranslational modifications. Finally, both GFP-fused and endogenous forms of WLIM2 localize in the nucleolus, suggesting that WLIM2 participates in rDNA and/or ribosomal gene regulation as well. There are several lines of evidence that NtWLIM2 di/oligomerizes in the different subcellular compartments, although the significance of this process remains to be addressed. The exact mechanism underlying WLIM2 cytoplasmic–nuclear shuttling also requires further investigation. However, our data support that the intracellular distribution of NtWLIM2 is influenced by the cellular actin polymerization status. Upon actin filament depolymerization (e.g. by latrunculin B), WLIM2 is released in the cytoplasm and subsequently accumulates in the nucleus. Based on the present study and recent data obtained for the mammalian counterparts of plant LIMs, namely the cysteine-rich proteins (), we propose that the two LIM domain-containing proteins function as cytoskeletal stabilizers able to sense and transmit signals from actin filaments to the nucleus, where they modulate gene expression.

Candidate Homo sapiens genes, from OCR of the figure and alias matching: ACTG2, ACTG1, CISH, ACTA1, ACTB, ACTC1, ACTA2
